Protoporphyrin-IX biosynthesis in Stutzerimonas stutzeri (strain A1501) (Pseudomonas stutzeri)

Class: Porphyrin-containing compound metabolism

Sub-pathway: 5-aminolevulinate from L-glutamyl-tRNA(Glu)
Step 1 of 2: Glutamyl-tRNA reductase, gene hemA (PST_3183), UniProt A4VPC0, EC 1.2.1.70
  (S)-4-amino-5-oxopentanoate + tRNA(Glu) + NADP(+) = L-glutamyl-tRNA(Glu) + NADPH + H(+) [RHEA:12344]
  Function: Catalyzes the NADPH-dependent reduction of glutamyl-tRNA(Glu) to glutamate 1-semialdehyde (GSA).
  Evidence for the pathway: by sequence model
Step 2 of 2: Glutamate-1-semialdehyde 2,1-aminomutase, gene hemL (PST_3758), UniProt A4VQY0, EC 5.4.3.8
  (S)-4-amino-5-oxopentanoate = 5-aminolevulinate [RHEA:14265]
  Cofactors: pyridoxal 5'-phosphate
  Location: Cytoplasm
  Evidence for the pathway: by sequence model

Sub-pathway: protoporphyrinogen-IX from coproporphyrinogen-III (O2 route)
Step 1 of 1: Oxygen-dependent coproporphyrinogen-III oxidase, gene hemF (PST_0026), UniProt A4VFI3, EC 1.3.3.3
  coproporphyrinogen III + O2 + 2 H(+) = protoporphyrinogen IX + 2 CO2 + 2 H2O [RHEA:18257]
  Cofactors: a divalent metal cation
  Location: Cytoplasm
  Evidence for the pathway: by sequence model
